EC 2.6.1.17: succinyldiaminopimelate transaminase

Reaction catalysed:
- N-succinyl-(2S,6S)-2,6-diaminopimelate + 2-oxoglutarate = (S)-2-succinylamino-6-oxoheptanedioate + L-glutamate
Other names: succinyldiaminopimelate aminotransferase; succinyldiaminopimelate transferase
Class: Transferases (EC 2.-.-.-) > Transferring nitrogenous groups (EC 2.6.-.-) > Transaminases (EC 2.6.1.-)
Rhea reactions: N-succinyl-(2S,6S)-2,6-diaminopimelate + 2-oxoglutarate = (S)-2-succinylamino-6-oxoheptanedioate + L-glutamate (RHEA:11960)
Cofactors recorded on its proteins: pyridoxal 5'-phosphate (12)
Pathways recorded on its proteins:
- Amino-acid biosynthesis; L-lysine biosynthesis via DAP pathway; LL-2,6-diaminopimelate from (S)-tetrahydrodipicolinate (succinylase route) (12)
- Amino-acid biosynthesis; L-arginine biosynthesis; N(2)-acetyl-L-ornithine from L-glutamate (10)

Swiss-Prot proteins (12 in 12 organisms):
- Buchnera aphidicola subsp. Acyrthosiphon pisum (strain APS) (Acyrthosiphon pisum symbiotic bacterium): argD (P57600)
- Buchnera aphidicola subsp. Schizaphis graminum (strain Sg): argD (P59086)
- Escherichia coli (strain K12): argD (P18335)
- Escherichia coli O157:H7: argD (Q8X4S6)
- Escherichia coli O6:H1 (strain CFT073 / ATCC 700928 / UPEC): argD (P59317)
- Mycobacterium tuberculosis (strain ATCC 25618 / H37Rv): dapC (P9WPZ5)
- Mycobacterium tuberculosis (strain CDC 1551 / Oshkosh): dapC (P9WPZ4)
- Photorhabdus laumondii subsp. laumondii (strain DSM 15139 / CIP 105565 / TT01) (Photorhabdus luminescens subsp. laumondii): argD (Q7N9E5)
- Salmonella typhi: argD (Q8Z1Z3)
- Salmonella typhimurium (strain LT2 / SGSC1412 / ATCC 700720): argD (P40732)
- Shigella flexneri: argD (P59321)
- Yersinia pestis: argD (P59324)
